ulipristal
Rattus norvegicus, Comparative Toxicogenomics Database, MeSH C094854

Ulipristal results in decreased expression of protein:
- Foxo3, Mki67, Mmp1, Sod1 (PMID 38458359)

Ulipristal results in increased expression of protein:
- Amh, Timp2 (PMID 38458359)

Ulipristal affects the expression of protein:
- Cat (PMID 38458359)

Effects on cell and tissue processes:
- ulipristal affects estrogen secretion, in Plasma (PMID 38458359)
- [ulipristal affects estrogen secretion] which results in increased abundance of Estradiol, in Plasma (PMID 38458359)
- ulipristal results in increased germ cell development, in Ovarian Follicle (PMID 38458359)
- ulipristal affects ovarian follicle development, in Ovarian Follicle (PMID 38458359)
- ulipristal results in decreased ovarian follicle rupture, in Ovary (PMID 38458359)
